16alpha,17alpha-Dihydroxyprogesterone acetophenide
KEGG compound C14674

Properties
* Formula: C29H36O4
* Exact mass: 448.2614
* Mol weight: 448.5937

Cross-references
* CAS: 1179-87-9
* PubChem: 17395673
* ChEBI: 34168
* NIKKAJI: J203.435B
